Transport Outer Membrane Porin in Escherichia coli HS
Subsystem of iEcHS_1320, a genome-scale metabolic model of Escherichia coli HS. It holds 18 reactions and 4 genes.

- 3-Phospho-D-glycerate [extracellular space] ⇌ 3-Phospho-D-glycerate [periplasm]. 3 Phospho D glycerate transport via diffusion extracellular to periplasm, encoded by phoE or ompN or ompC. MetaNetX MNXR94974.
- Isocitrate [extracellular space] ⇌ Isocitrate [periplasm]. Citrate transport via diffusion extracellular to periplasm, encoded by phoE or ompN or ompC. MetaNetX MNXR100788.
- L Cystine [extracellular space] ⇌ L Cystine [periplasm]. L cystine transport via diffusion extracellular to periplasm, encoded by phoE or ompN or ompC. MetaNetX MNXR97004.
- 3 Hydroxyphenylacetic acid [extracellular space] ⇌ 3 Hydroxyphenylacetic acid [periplasm]. 3 hydroxyphenylacetic acid transport via diffusion extracellular to periplasm, encoded by phoE or ompF or ompN or ompC. MetaNetX MNXR94986.
- Oxaloacetate [extracellular space] ⇌ Oxaloacetate [periplasm]. Oxaloacetate transport via diffusion extracellular to periplasm (EC 5.3.2.2), encoded by ompN or phoE or ompC. MetaNetX MNXR102100.
- D Galactosamine [extracellular space] ⇌ D Galactosamine [periplasm]. D Galactosamine transport transport via diffusion extracellular to periplasm, encoded by phoE or ompF or ompN or ompC. MetaNetX MNXR99933.
- Tetrathionate [extracellular space] ⇌ Tetrathionate [periplasm]. Tetrathionate transport via diffusion extracellular to periplasm, encoded by phoE or ompN or ompC. MetaNetX MNXR104796.
- 2-Aminoethylphosphonate [extracellular space] ⇌ 2-Aminoethylphosphonate [periplasm]. AEP transport via diffusion extracellular to periplasm, encoded by phoE or ompN or ompC. MetaNetX MNXR95499.
- Salmochelin-SX [extracellular space] ⇌ Salmochelin-SX [periplasm]. Salmochelin SX via diffusion extracellular to periplasm, encoded by phoE or ompN or ompC. MetaNetX MNXR104262.
- Cis-Aconitate [extracellular space] ⇌ Cis-Aconitate [periplasm]. Cisaconitat transport via diffusion extracellular to periplasm, encoded by phoE or ompN or ompC. MetaNetX MNXR95381.
- Salicin [extracellular space] ⇌ Salicin [periplasm]. Salicin transport transport via diffusion extracellular to periplasm, encoded by phoE or ompF or ompN or ompC. MetaNetX MNXR104264.
- Aminoimidazole-riboside [extracellular space] ⇌ Aminoimidazole-riboside [periplasm]. Aminoimidazole riboside transport via diffusion extracellular to periplasm, encoded by phoE or ompN or ompC. MetaNetX MNXR95648.
- Deoxyribose [extracellular space] ⇌ Deoxyribose [periplasm]. Deoxyribose transport via diffusion extracellular to periplasm, encoded by phoE or ompN or ompC. MetaNetX MNXR97783.
- D-Tagatose [extracellular space] ⇌ D-Tagatose [periplasm]. D Tagatose transport via diffusion extracellular to periplasm, encoded by phoE or ompN or ompC. MetaNetX MNXR104707.
- D-Glycerate 2-phosphate [extracellular space] ⇌ D-Glycerate 2-phosphate [periplasm]. D Glycerate 2 phosphate transport via diffusion extracellular to periplasm, encoded by phoE or ompN or ompC. MetaNetX MNXR94826.
- Formamide [extracellular space] ⇌ Formamide [periplasm]. Formamide transport via diffusion extracellular to periplasm, encoded by phoE or ompN or ompC. MetaNetX MNXR99611.
- Cellobiose [extracellular space] ⇌ Cellobiose [periplasm]. Cellobiose transport transport via diffusion extracellular to periplasm, encoded by phoE or ompF or ompN or ompC. MetaNetX MNXR96760.
- Raffinose [extracellular space] ⇌ Raffinose [periplasm]. Raffinose transport transport via diffusion extracellular to periplasm, encoded by phoE or ompF or ompN or ompC. MetaNetX MNXR103418.